C1y-C2b:S2x-*:C6a+N2x-C6a+N2a; N2x-N2a:C2y-*:C1y-C2b
KEGG reaction class RC03097 (atom-type changes at the reaction centre, the different atoms and the matched atoms)

[Substrate-product pairs]
Iminoglycine / 2-[(2R,5Z)-2-Carboxy-4-methylthiazol-5(2H)-ylidene]ethyl phosphate

[Reactions]
1-Deoxy-D-xylulose 5-phosphate + Iminoglycine + Thiocarboxy-[sulfur-carrier protein] <=> 2-[(2R,5Z)-2-Carboxy-4-methylthiazol-5(2H)-ylidene]ethyl phosphate + Sulfur-carrier protein + 2 H2O (R10247)

[Pathways]
Thiamine metabolism (rn00730)
Metabolic pathways (rn01100)
Biosynthesis of cofactors (rn01240)

[Orthologs]
thiazole synthase [EC:2.8.1.10] (K03149)
